Pathway: Glycosaminoglycan degradation - Homo sapiens (human)
KEGG pathway hsa00531
Organism: Homo sapiens (human) (Eukaryotes > Animals > Mammals > Primates)
Class: Metabolism > Glycan biosynthesis and metabolism

Heparan sulfate degradation (module M00078, complete in this genome)
(1) Heparan sulfate <=> (GlcA)2 (GlcN)1 (GlcNAc)1 (LIdoA)1 (S)4. Heparan sulfate + H2O <=> Heparan sulfate + G13034 (R07811, EC 3.2.1.166, 3.2.1.-). Catalysed by heparanase: HPSE (10855); heparanase 2: HPSE2 (60495).
(2) (GlcA)2 (GlcN)1 (GlcNAc)1 (LIdoA)1 (S)4 => (GlcA)2 (GlcN)1 (GlcNAc)1 (LIdoA)1 (S)3. G13034 + H2O <=> G13035 + Sulfate (R07812, EC 3.1.6.13). Catalysed by iduronate 2-sulfatase: IDS (3423).
(3) (GlcA)2 (GlcN)1 (GlcNAc)1 (LIdoA)1 (S)3 => (GlcA)2 (GlcN)1 (GlcNAc)1 (S)3. G13035 + H2O <=> G13036 + L-Iduronic acid (R07813, EC 3.2.1.76). Catalysed by L-iduronidase: IDUA (3425).
(4) (GlcA)2 (GlcN)1 (GlcNAc)1 (S)3 => (GlcA)2 (GlcN)1 (GlcNAc)1 (S)2. G13036 + H2O <=> G13037 + Sulfate (R07814, EC 3.10.1.1). Catalysed by N-sulfoglucosamine sulfohydrolase: SGSH (6448).
(5) (GlcA)2 (GlcN)1 (GlcNAc)1 (S)2 => (GlcA)2 (GlcNAc)2 (S)2. Acetyl-CoA + G13037 <=> CoA + G13038 (R07815, EC 2.3.1.78). Catalysed by heparan-alpha-glucosaminide N-acetyltransferase: HGSNAT (138050).
(6) (GlcA)2 (GlcNAc)2 (S)2 => (GlcA)2 (GlcNAc)1 (S)2. G13038 + H2O <=> G13039 + N-Acetyl-D-glucosamine (R07816, EC 3.2.1.50). Catalysed by alpha-N-acetylglucosaminidase: NAGLU (4669).
(7) (GlcA)2 (GlcNAc)1 (S)2 => (GlcA)2 (GlcNAc)1 (S)1. Reaction R07817. No gene is listed for this step.
(8) (GlcA)2 (GlcNAc)1 (S)1 => (GlcA)1 (GlcNAc)1 (S)1. G13040 + H2O <=> G09660 + D-Glucuronate (R07818, EC 3.2.1.31). Catalysed by beta-glucuronidase: GUSB (2990).
(9) (GlcA)1 (GlcNAc)1 (S)1 => (GlcA)1 (GlcNAc)1. G09660 + H2O <=> G02632 + Sulfate (R07819, EC 3.1.6.14). Catalysed by N-acetylglucosamine-6-sulfatase: GNS (2799).

Keratan sulfate degradation (module M00079, complete in this genome)
(1) Keratan sulfate => (Gal)2 (GlcNAc)2 (S)3. Reaction R07805. No gene is listed for this step.
(2) (Gal)2 (GlcNAc)2 (S)3 => (Gal)2 (GlcNAc)2 (S)2. G01945 + H2O <=> G01977 + Sulfate (R07806, EC 3.1.6.4). Catalysed by N-acetylgalactosamine-6-sulfatase: GALNS (2588).
(3) (Gal)2 (GlcNAc)2 (S)2 => (Gal)1 (GlcNAc)2 (S)2. G01977 + H2O <=> G13073 + D-Galactose (R07807, EC 3.2.1.23). Catalysed by beta-galactosidase: GLB1 (2720).
(4) (Gal)1 (GlcNAc)2 (S)2 => (Gal)1 (GlcNAc)2 (S)1. G13073 + H2O <=> G13074 + Sulfate (R07808, EC 3.1.6.14). Catalysed by N-acetylglucosamine-6-sulfatase: GNS.
(5) (Gal)1 (GlcNAc)2 (S)1 => (Gal)1 (GlcNAc)1 (S)1. G13074 + H2O <=> G01391 + N-Acetyl-D-glucosamine (R07809, EC 3.2.1.52). Catalysed by hexosaminidase: HEXA (3073), HEXB (3074).
- Alternative to steps 4-5: (Gal)1 (GlcNAc)2 (S)2 => (Gal)1 (GlcNAc)1 (S)1. G13073 + H2O <=> G01391 + N-Acetyl-D-glucosamine 6-sulfate (R07810, EC 3.2.1.52). Catalysed by hexosaminidase: HEXA, HEXB.

Dermatan sulfate degradation (module M00076, complete in this genome)
(1) Dermatan sulfate => (GalNAc)2 (GlcA)1 (LIdoA)1 (S)3. Reaction R07820. No gene is listed for this step.
(2) (GalNAc)2 (GlcA)1 (LIdoA)1 (S)3 => (GalNAc)2 (GlcA)1 (LIdoA)1 (S)2. G13041 + H2O <=> G13042 + Sulfate (R07821, EC 3.1.6.13). Catalysed by iduronate 2-sulfatase: IDS.
(3) (GalNAc)2 (GlcA)1 (LIdoA)1 (S)2 => (GalNAc)2 (GlcA)1 (S)2. G13042 + H2O <=> G12336 + L-Iduronic acid (R07822, EC 3.2.1.76). Catalysed by L-iduronidase: IDUA.
(4) (GalNAc)2 (GlcA)1 (S)2 => (GalNAc)2 (GlcA)1 (S)1. G12336 + H2O <=> G13043 + Sulfate (R07823, EC 3.1.6.12). Catalysed by arylsulfatase B: ARSB (411).
(5) (GalNAc)2 (GlcA)1 (S)1 => DWA-2. G13043 + H2O <=> DWA-2 + N-Acetylgalactosamine (R07824, EC 3.2.1.35). Catalysed by hyaluronoglucosaminidase: HYAL4 (23553), HYAL1 (3373), SPAM1 (6677), HYAL3 (8372), HYAL2 (8692).

Further reactions
- (GalNAc)2 (GlcA)1 (S)2 => DWA-2. G12336 + H2O <=> DWA-2 + N-Acetylgalactosamine 4-sulfate (R07825, EC 3.2.1.35). Catalysed by hyaluronoglucosaminidase: HYAL4, HYAL1, SPAM1, HYAL3, HYAL2.
- Hyaluronic acid => (GlcA)2 (GlcNAc)2. Hyaluronic acid + H2O <=> Hyaluronic acid + G00526 (R10905, EC 3.2.1.35). Catalysed by hyaluronoglucosaminidase: HYAL4, HYAL1, SPAM1, HYAL3, HYAL2.
- (GlcA)2 (GlcNAc)2 => (GlcA)1 (GlcNAc)2. G00526 + H2O <=> G00711 + D-Glucuronate (R10830, EC 3.2.1.31). Catalysed by beta-glucuronidase: GUSB.

Compounds on the reference map, across all species
Dermatan sulfate; Keratan sulfate; Chondroitin 4-sulfate; Heparan sulfate; (GlcA)2 (GlcNAc)2; (GlcA)1 (GlcNAc)2; DWA-2; (Gal)1 (GlcNAc)1 (S)1; (Gal)2 (GlcNAc)2 (S)3; (Gal)2 (GlcNAc)2 (S)2; (GlcA)1 (GlcNAc)1; (GlcA)1 (GlcNAc)1 (S)1; (GlcA)1 (GlcNAc)1; Hyaluronic acid; (GalNAc)2 (GlcA)1 (S)2; (GlcA)2 (GlcN)1 (GlcNAc)1 (LIdoA)1 (S)4; (GlcA)2 (GlcN)1 (GlcNAc)1 (LIdoA)1 (S)3; (GlcA)2 (GlcN)1 (GlcNAc)1 (S)3; (GlcA)2 (GlcN)1 (GlcNAc)1 (S)2; (GlcA)2 (GlcNAc)2 (S)2; (GlcA)2 (GlcNAc)1 (S)2; (GlcA)2 (GlcNAc)1 (S)1; (GalNAc)2 (GlcA)1 (LIdoA)1 (S)3; (GalNAc)2 (GlcA)1 (LIdoA)1 (S)2; (GalNAc)2 (GlcA)1 (S)1; (Gal)1 (GlcNAc)2 (S)2; (Gal)1 (GlcNAc)2 (S)1

Modules complete in this genome
- Dermatan sulfate degradation (M00076)
- Chondroitin sulfate degradation (M00077)
- Heparan sulfate degradation (M00078)
- Keratan sulfate degradation (M00079)

Network elements
- Dermatan sulfate degradation (N00610): DS -- IDS >> IDUA >> ARSB >> HYAL -> G00872
- Heparan sulfate degradation (N00615): HS -- IDS >> IDUA >> SGSH >> HGSNAT >> NAGLU >> GUSB >> GNS -> G02632
- Keratan sulfate degradation (N00623): KS -- GALNS >> GLB1 >> GNS >> HEXA/B -> G01391

Drugs
- Idursulfase (USAN/INN); Laronidase (USAN); Galsulfase (USAN/INN); Elosulfase alfa (USAN); Idursulfase beta (INN); Pabinafusp alfa (genetical recombination) (JAN); Tividenofusp alfa (USAN/INN); Verenafusp alfa (INN)

Related pathways
- Glycosaminoglycan biosynthesis - chondroitin sulfate / dermatan sulfate; Glycosaminoglycan biosynthesis - keratan sulfate; Glycosaminoglycan biosynthesis - heparan sulfate / heparin

References
- Greiling H et al. Increased urinary excretion of keratan sulfate in fucosidosis. J Clin Chem Clin Biochem 16:329-34 (1978) PMID:27570
- Fuchs W et al. Intralysosomal formation and metabolic fate of N-acetylglucosamine 6-sulfate from keratan sulfate. Eur J Biochem 151:551-6 (1985) PMID:3161730
